MNXR193010: reaction in the MetaNetX namespace

Reaction: (R)-2-amino-6-oxohexanoate (MNXM1132293) + L-glutamate (MNXM741173) = D-lysine (MNXM1364269) + 2-oxoglutarate (MNXM1368744)
Mass and charge balanced.
EC numbers: 2.6.1

The same reaction in each source database:
- MetaCyc RXN-21283: 2-oxoglutarate + D-lysine <=> L-glutamate + (R)-2-amino-6-oxohexanoate
